# conserved hypothetical protein (PA2566)

Organism: Pseudomonas aeruginosa PAO1
Location: Unknown
General function: oxidation-reduction process
Specific function: oxidoreductase activity